Arsenic Trioxide (part 4 of 26)
Homo sapiens, Comparative Toxicogenomics Database, MeSH D000077237

- Arsenic Trioxide promotes the reaction [Matrines results in decreased expression of BCL2 protein] (PMID 23700110)
- Arsenic Trioxide promotes the reaction [puerarin results in decreased expression of BCL2 mRNA] (PMID 20416161)
- Arsenic Trioxide promotes the reaction [Resveratrol results in decreased expression of BCL2 protein] (PMID 26772155)
- Arsenic Trioxide promotes the reaction [TGFB1 protein results in decreased expression of BCL2 protein] (PMID 20723295)
- Arsenic Trioxide results in decreased expression of and affects the localization of BCL2 protein (PMID 17374990)
- Arsenic Trioxide results in increased expression of and affects the localization of BCL2 protein (PMID 34303041)
- BCL2 inhibits the reaction [[Arsenic Trioxide co-treated with TNF protein] results in decreased expression of CFLAR protein] (PMID 17673311)
- BCL2 inhibits the reaction [[Arsenic Trioxide co-treated with TNF protein] results in increased activity of CASP8 protein] (PMID 17673311)
- BCL2 mutant form results in increased susceptibility to Arsenic Trioxide (PMID 14642526)
- BCL2 protein affects the susceptibility to Arsenic Trioxide (PMID 10648417, 18726487)
- BCL2 protein inhibits the reaction [[Arsenic Trioxide co-treated with lonidamine] results in increased cleavage of and results in increased activity of CASP8 protein] (PMID 21889928)
- BCL2 protein inhibits the reaction [[Arsenic Trioxide co-treated with Quercetin] results in increased cleavage of and results in increased activity of CASP8 protein] (PMID 18359480)
- BCL2 protein inhibits the reaction [Arsenic Trioxide promotes the reaction [lonidamine results in increased cleavage of and results in increased activity of CASP9 protein]] (PMID 21889928)
- BCL2 protein inhibits the reaction [Arsenic Trioxide results in decreased expression of MYC mRNA] (PMID 11775218)
- BCL2 protein inhibits the reaction [Arsenic Trioxide results in increased activity of CASP3 protein] (PMID 12168106)
- BCL2 protein inhibits the reaction [lonidamine promotes the reaction [Arsenic Trioxide results in increased cleavage of and results in increased activity of CASP9 protein]] (PMID 21889928)
- BCL2 protein results in decreased susceptibility to Arsenic Trioxide (PMID 11775218, 12168106, 16007134)
- BCL2 results in decreased susceptibility to Arsenic Trioxide (PMID 18412143)
- [BIBR 1532 co-treated with Arsenic Trioxide] affects the expression of BCL2 mRNA (PMID 32645343)
- [Bortezomib co-treated with Arsenic Trioxide] affects the expression of BCL2 protein (PMID 18718063)
- [Bortezomib co-treated with Arsenic Trioxide] results in decreased expression of BCL2 protein (PMID 24377552)
- [Curcumin co-treated with Arsenic Trioxide] results in decreased expression of BCL2 protein (PMID 34675983, 36352148)
- Cycloheximide inhibits the reaction [Arsenic Trioxide results in increased expression of BCL2 protein] (PMID 34303041)
- Dactinomycin inhibits the reaction [Arsenic Trioxide results in increased expression of BCL2 protein] (PMID 34303041)
- Dithiothreitol inhibits the reaction [Arsenic Trioxide results in increased expression of BCL2 protein] (PMID 18022205)
- [Erlotinib Hydrochloride co-treated with Arsenic Trioxide] results in decreased expression of BCL2 mRNA (PMID 29274334)
- Gemcitabine promotes the reaction [Arsenic Trioxide results in decreased expression of BCL2 protein] (PMID 36400307)
- [Genistein co-treated with Arsenic Trioxide] results in decreased expression of BCL2 protein (PMID 21078540)
- Genistein promotes the reaction [Arsenic Trioxide results in decreased expression of BCL2 protein] (PMID 20219070)
- GH1 protein promotes the reaction [Arsenic Trioxide results in decreased expression of BCL2 mRNA] (PMID 23851143)
- GRB10 protein promotes the reaction [[Arsenic Trioxide co-treated with apatinib] results in decreased expression of BCL2 protein] (PMID 39223679)
- HOMER3 protein affects the reaction [Arsenic Trioxide results in decreased expression of BCL2 protein] (PMID 23725168)
- [Hydrogen Peroxide co-treated with Arsenic Trioxide] results in decreased expression of BCL2 protein (PMID 15142122)
- ID1 protein inhibits the reaction [Arsenic Trioxide results in decreased expression of BCL2 protein] (PMID 31079498)
- MAPK14 mutant form inhibits the reaction [Arsenic Trioxide results in increased phosphorylation of BCL2 protein] (PMID 18412143)
- MAPK8 mutant form inhibits the reaction [Arsenic Trioxide results in increased phosphorylation of BCL2 protein] (PMID 18412143)
- MAPK9 mutant form inhibits the reaction [Arsenic Trioxide results in increased phosphorylation of BCL2 protein] (PMID 18412143)
- MARVELD1 protein inhibits the reaction [Arsenic Trioxide results in decreased expression of BCL2 protein] (PMID 31205918)
- [MARVELD1 protein results in decreased susceptibility to Arsenic Trioxide] which results in increased expression of BCL2 protein (PMID 31205918)
- Matrines promotes the reaction [Arsenic Trioxide results in decreased expression of BCL2 protein] (PMID 23700110)
- NVP-BKM120 promotes the reaction [Arsenic Trioxide results in decreased expression of BCL2 mRNA] (PMID 30316766)
- [paricalcitol co-treated with Arsenic Trioxide] results in decreased expression of BCL2 (PMID 15781666)
- [pifithrin co-treated with Arsenic Trioxide] results in decreased expression of BCL2 protein (PMID 35030298)
- pyrazolanthrone inhibits the reaction [Arsenic Trioxide results in decreased expression of BCL2 protein] (PMID 30472098)
- pyrazolanthrone inhibits the reaction [Arsenic Trioxide results in increased phosphorylation of BCL2 protein] (PMID 18412143)
- Resveratrol promotes the reaction [Arsenic Trioxide results in decreased expression of BCL2 protein] (PMID 26772155)
- [ruxolitinib co-treated with Arsenic Trioxide] results in decreased expression of BCL2 mRNA (PMID 30012499)
- SB 203580 inhibits the reaction [Arsenic Trioxide affects the localization of BCL2 protein] (PMID 34303041)
- SB 203580 inhibits the reaction [Arsenic Trioxide results in increased expression of BCL2 mRNA] (PMID 34303041)
- SB 203580 inhibits the reaction [Arsenic Trioxide results in increased expression of BCL2 protein] (PMID 34303041)
- SB 203580 promotes the reaction [Arsenic Trioxide results in decreased expression of BCL2 protein] (PMID 16818652)
- [Silybin co-treated with Arsenic Trioxide] results in decreased expression of BCL2 mRNA (PMID 21969006)
- [tetraarsenic tetrasulfide co-treated with Arsenic Trioxide] results in decreased expression of BCL2 mRNA (PMID 26110921)
- [tetraarsenic tetrasulfide co-treated with Arsenic Trioxide] results in decreased expression of BCL2 protein (PMID 26110921)
- [Tretinoin co-treated with Arsenic Trioxide] results in decreased expression of BCL2 mRNA (PMID 15894607)
- [Valproic Acid co-treated with Arsenic Trioxide] results in decreased expression of BCL2 mRNA (PMID 25815518)
- [Valproic Acid co-treated with Arsenic Trioxide] results in decreased expression of BCL2 protein (PMID 25815518)
- [Vorinostat co-treated with Arsenic Trioxide] results in decreased expression of BCL2 protein (PMID 27189198)
- Wortmannin inhibits the reaction [[Hydrogen Peroxide co-treated with Arsenic Trioxide] results in decreased expression of BCL2 protein] (PMID 15142122)
- [Tretinoin co-treated with Arsenic Trioxide co-treated with Butyrates] results in increased expression of BCL2A1 mRNA (PMID 12130515)
- [Tretinoin co-treated with Arsenic Trioxide co-treated with hexamethylene bisacetamide] results in increased expression of BCL2A1 mRNA (PMID 12130515)
- [Tretinoin co-treated with Arsenic Trioxide] results in increased expression of BCL2A1 mRNA (PMID 12130515, 15894607)
- Arsenic Trioxide inhibits the reaction [Tretinoin results in increased expression of BCL2A1A protein] (PMID 11133770)
- Acetylcysteine inhibits the reaction [[Sulindac co-treated with Arsenic Trioxide] results in increased phosphorylation of BCL2L1 protein] (PMID 18281123)
- allicin inhibits the reaction [Arsenic Trioxide results in decreased expression of BCL2L1 protein] (PMID 27561292)
- [Arsenic Trioxide co-treated with epigallocatechin gallate] results in decreased expression of BCL2L1 protein (PMID 20950636)
- [Arsenic Trioxide co-treated with Ethacrynic Acid] results in increased expression of BCL2L1 protein (PMID 23082001)
- [Arsenic Trioxide co-treated with IL24 protein] results in decreased expression of BCL2L1 (PMID 12883035)
- [Arsenic Trioxide co-treated with Quercetin] results in decreased expression of BCL2L1 protein (PMID 18359480)
- BCL2L1 protein affects the susceptibility to Arsenic Trioxide (PMID 10648417, 11468182)
- [BIBR 1532 co-treated with Arsenic Trioxide] affects the expression of BCL2L1 mRNA (PMID 32645343)
- [Genistein co-treated with Arsenic Trioxide] results in decreased expression of BCL2L1 protein (PMID 21078540)
- Genistein promotes the reaction [Arsenic Trioxide results in decreased expression of BCL2L1 protein] (PMID 18546268)
- Hydrogen Peroxide inhibits the reaction [Arsenic Trioxide results in decreased expression of BCL2L1 protein] (PMID 15142122)
- MAPK8 affects the reaction [[Sulindac co-treated with Arsenic Trioxide] results in increased phosphorylation of BCL2L1 protein] (PMID 18281123)
- MMP9 protein inhibits the reaction [Arsenic Trioxide results in decreased expression of BCL2L1 protein] (PMID 24956101)
- [paricalcitol co-treated with Arsenic Trioxide] results in decreased expression of BCL2L1 (PMID 15781666)
- pyrazolanthrone inhibits the reaction [[Sulindac co-treated with Arsenic Trioxide] results in increased phosphorylation of BCL2L1 protein] (PMID 18281123)
- [Sulindac co-treated with Arsenic Trioxide] results in increased phosphorylation of BCL2L1 protein (PMID 18281123)
- Wortmannin inhibits the reaction [Hydrogen Peroxide inhibits the reaction [Arsenic Trioxide results in decreased expression of BCL2L1 protein]] (PMID 15142122)
- 2-(2-amino-3-methoxyphenyl)-4H-1-benzopyran-4-one inhibits the reaction [Arsenic Trioxide results in increased degradation of BCL2L11 protein] (PMID 36509116)
- [Arsenic Trioxide co-treated with Curcumin] results in increased expression of BCL2L11 protein (PMID 27430728)
- [Arsenic Trioxide co-treated with VS-5584] results in increased expression of BCL2L11 mRNA (PMID 29574283)
- Arsenic Trioxide inhibits the reaction [BCL2L11 protein binds to MCL1 protein] (PMID 24956101)
- Arsenic Trioxide inhibits the reaction [Tunicamycin results in increased expression of BCL2L11 protein] (PMID 36509116)
- Arsenic Trioxide promotes the reaction [Matrines results in increased expression of BCL2L11 protein] (PMID 23700110)
- BCL2L11 mutant form inhibits the reaction [Arsenic Trioxide results in increased cleavage of CASP3 protein] (PMID 21655183)
- BCL2L11 mutant form inhibits the reaction [Arsenic Trioxide results in increased cleavage of CASP9 protein] (PMID 21655183)
- benzyloxycarbonylleucyl-leucyl-leucine aldehyde inhibits the reaction [Arsenic Trioxide results in increased degradation of BCL2L11 protein] (PMID 36509116)
- Bortezomib inhibits the reaction [Arsenic Trioxide results in increased degradation of BCL2L11 protein] (PMID 36509116)
- Matrines promotes the reaction [Arsenic Trioxide results in increased expression of BCL2L11 protein] (PMID 23700110)
- MMP9 protein inhibits the reaction [Arsenic Trioxide inhibits the reaction [BCL2L11 protein binds to MCL1 protein]] (PMID 24956101)
- MMP9 protein inhibits the reaction [Arsenic Trioxide results in increased expression of BCL2L11 protein] (PMID 24956101)
- Arsenic Trioxide inhibits the reaction [4-aminophenylarsenoxide binds to BCL2L12 protein] (PMID 26598702)
- BCL2L14 protein results in decreased susceptibility to Arsenic Trioxide (PMID 20707922)
- [sanguinarine co-treated with Arsenic Trioxide] results in increased expression of BCL2L14 mRNA (PMID 24345465)
- [Arsenic Trioxide co-treated with Curcumin] affects the expression of BCL2L2 protein (PMID 27430728)
- [Arsenic Trioxide co-treated with Bortezomib] results in decreased expression of BCL3 mRNA (PMID 20471514)
- Arsenic Trioxide promotes the reaction [CTSB protein results in increased degradation of BCR protein mutant form] (PMID 22898604)
- Arsenic Trioxide promotes the reaction [SQSTM1 protein results in increased localization of BCR protein mutant form] (PMID 22898604)
- BECN1 protein promotes the reaction [Arsenic Trioxide results in increased degradation of BCR protein mutant form] (PMID 22898604)
- SQSTM1 protein promotes the reaction [Arsenic Trioxide results in increased degradation of BCR protein mutant form] (PMID 22898604)
- Arsenic Trioxide inhibits the reaction [4-aminophenylarsenoxide binds to BDH2 protein] (PMID 26598702)
- 3-methyladenine inhibits the reaction [Arsenic Trioxide results in increased expression of BECN1] (PMID 25110043)
- Cycloheximide inhibits the reaction [Arsenic Trioxide results in increased expression of BECN1 protein] (PMID 16882451)
- [Tretinoin co-treated with Arsenic Trioxide] results in increased expression of BHLHE40 mRNA (PMID 15894607)
- [Arsenic Trioxide co-treated with apatinib] results in increased expression of BID protein (PMID 39223679)
- [Arsenic Trioxide co-treated with Aprepitant] results in increased expression of BID mRNA (PMID 30145367)
- [Arsenic Trioxide co-treated with Curcumin] results in decreased expression of BID protein (PMID 27430728)
- [Arsenic Trioxide co-treated with Curcumin] results in increased expression of BID protein (PMID 27430728)
- [Arsenic Trioxide co-treated with esculetin] results in increased cleavage of BID protein (PMID 19428345)
- [Arsenic Trioxide co-treated with lonidamine] results in increased cleavage of and results in increased activity of BID protein (PMID 21889928)
- [Arsenic Trioxide co-treated with NVP-BKM120] results in increased expression of BID mRNA (PMID 31539632)
- [Arsenic Trioxide co-treated with Quercetin] results in increased cleavage of BID protein (PMID 18359480)
- [Arsenic Trioxide co-treated with TNF protein] results in increased cleavage of and results in increased activity of BID protein (PMID 17673311)
- Arsenic Trioxide results in increased cleavage of and results in increased activity of BID protein (PMID 12851490, 15665116, 18546268)
- Curcumin promotes the reaction [Arsenic Trioxide results in increased activity of BID protein] (PMID 20605902)
- Deoxyglucose promotes the reaction [Arsenic Trioxide results in increased cleavage of and results in increased activity of BID protein] (PMID 23041229)
- Genistein promotes the reaction [Arsenic Trioxide results in increased cleavage of and results in increased activity of BID protein] (PMID 18546268)
- pyrazolanthrone promotes the reaction [Arsenic Trioxide results in increased cleavage of BID protein] (PMID 16972261)
- TP53 protein inhibits the reaction [Arsenic Trioxide results in increased cleavage of and results in increased activity of BID protein] (PMID 12851490)
- U 0126 promotes the reaction [Arsenic Trioxide results in increased cleavage of BID protein] (PMID 16972261)
- [sanguinarine co-treated with Arsenic Trioxide] results in increased expression of BIK mRNA (PMID 24345465)
- [Arsenic Trioxide co-treated with NVP-BKM120] results in decreased expression of BIRC2 mRNA (PMID 31539632)
- Arsenic Trioxide promotes the reaction [Aprepitant results in decreased expression of BIRC2 mRNA] (PMID 30145367)
- [NVP-BKM120 co-treated with Arsenic Trioxide] results in decreased expression of BIRC2 mRNA (PMID 30316766)
- [Arsenic Trioxide co-treated with Curcumin] results in decreased expression of BIRC3 protein (PMID 27430728)
- [Arsenic Trioxide co-treated with VS-5584] results in decreased expression of BIRC3 mRNA (PMID 29574283)
- Arsenic Trioxide promotes the reaction [Aprepitant results in decreased expression of BIRC3 mRNA] (PMID 30145367)
- [BIBR 1532 co-treated with Arsenic Trioxide] affects the expression of BIRC3 mRNA (PMID 32645343)
- NVP-BKM120 promotes the reaction [Arsenic Trioxide results in decreased expression of BIRC3 mRNA] (PMID 30316766)
- 2-(4-morpholinyl)-8-phenyl-4H-1-benzopyran-4-one promotes the reaction [Arsenic Trioxide results in decreased expression of BIRC5 protein] (PMID 21594580)
- [Arsenic Trioxide co-treated with Aprepitant] results in decreased expression of BIRC5 mRNA (PMID 30145367)
- [Arsenic Trioxide co-treated with Calcitriol] results in decreased expression of BIRC5 mRNA (PMID 34025784)
- [Arsenic Trioxide co-treated with Calcitriol] results in decreased expression of BIRC5 protein (PMID 34025784)
- [Arsenic Trioxide co-treated with Curcumin] results in decreased expression of BIRC5 protein (PMID 27430728)
- [Arsenic Trioxide co-treated with Doxorubicin co-treated with Magnetite Nanoparticles analog] affects the expression of BIRC5 mRNA (PMID 24738333)
- [Arsenic Trioxide co-treated with Doxorubicin co-treated with Magnetite Nanoparticles analog] affects the expression of BIRC5 protein (PMID 24738333)
- [Arsenic Trioxide co-treated with Ethacrynic Acid] results in decreased expression of BIRC5 protein (PMID 23082001)
- [Arsenic Trioxide co-treated with NVP-BKM120] results in decreased expression of BIRC5 mRNA (PMID 31539632)
- [Arsenic Trioxide co-treated with Oxygen deficiency] results in decreased expression of BIRC5 mRNA (PMID 19825857)
- [Arsenic Trioxide co-treated with Oxygen deficiency] results in decreased expression of BIRC5 protein (PMID 19825857)
- [Arsenic Trioxide co-treated with sepantronium] results in decreased expression of BIRC5 protein (PMID 32305283)
- Arsenic Trioxide promotes the reaction [Matrines results in decreased expression of BIRC5 protein] (PMID 23700110)
- Arsenic Trioxide promotes the reaction [puerarin results in decreased expression of BIRC5 mRNA] (PMID 20416161)
- [Arsenic Trioxide results in increased susceptibility to PD 173074] which results in decreased expression of BIRC5 protein (PMID 27794399)
- [BIBR 1532 co-treated with Arsenic Trioxide] affects the expression of BIRC5 mRNA (PMID 32645343)
- BIRC5 protein affects the susceptibility to Arsenic Trioxide (PMID 20635649)
- BIRC5 protein results in decreased susceptibility to Arsenic Trioxide (PMID 15587394, 27430728)
- [Erlotinib Hydrochloride co-treated with Arsenic Trioxide] results in decreased expression of BIRC5 mRNA (PMID 29274334)
- GH1 protein promotes the reaction [Arsenic Trioxide results in decreased expression of BIRC5 mRNA] (PMID 23851143)
- Matrines promotes the reaction [Arsenic Trioxide results in decreased expression of BIRC5 protein] (PMID 23700110)
- [NVP-BKM120 co-treated with Arsenic Trioxide] results in decreased expression of BIRC5 mRNA (PMID 30316766)
- Poly I-C promotes the reaction [Arsenic Trioxide results in decreased expression of BIRC5 protein] (PMID 21418039)
- pyrazolanthrone inhibits the reaction [Arsenic Trioxide results in decreased expression of BIRC5 protein] (PMID 16328441, 21594580)
- [ruxolitinib co-treated with Arsenic Trioxide] results in decreased expression of BIRC5 mRNA (PMID 30012499)
- SB 203580 inhibits the reaction [Arsenic Trioxide results in decreased expression of BIRC5 protein] (PMID 16328441, 21594580)
- [Silybin co-treated with Arsenic Trioxide] results in decreased expression of BIRC5 mRNA (PMID 21969006)
- [Sulindac co-treated with Arsenic Trioxide] results in decreased expression of BIRC5 protein (PMID 18281123)
- U 0126 inhibits the reaction [Arsenic Trioxide results in decreased expression of BIRC5 protein] (PMID 21594580)
- [Arsenic Trioxide co-treated with Curcumin] results in increased expression of BIRC7 protein (PMID 27430728)
- Arsenic Trioxide inhibits the reaction [4-aminophenylarsenoxide binds to BIRC7 protein] (PMID 26598702)
- Arsenic Trioxide promotes the reaction [Bortezomib results in decreased expression of BIRC7 mRNA] (PMID 21867610)
- [Arsenic Trioxide co-treated with Ascorbic Acid] results in decreased expression of BKGD mRNA (PMID 25555879)
- BMI1 protein results in decreased susceptibility to Arsenic Trioxide (PMID 24571310)
- [Arsenic Trioxide co-treated with apatinib] results in decreased expression of BMP1 mRNA (PMID 39223679)
- [Arsenic Trioxide co-treated with benzyloxycarbonylleucyl-leucyl-leucine aldehyde] results in decreased expression of BNIP3 mRNA (PMID 25446377)
- Arsenic Trioxide inhibits the reaction [benzyloxycarbonylleucyl-leucyl-leucine aldehyde results in increased expression of BNIP3 mRNA] (PMID 25446377)
- BNIP3 protein results in increased susceptibility to Arsenic Trioxide (PMID 15592527)
- [sanguinarine co-treated with Arsenic Trioxide] results in increased expression of BNIP3L mRNA (PMID 24345465)
- [Arsenic Trioxide co-treated with Bortezomib] results in increased expression of BRCA2 mRNA (PMID 25913414)
- [Tretinoin co-treated with Arsenic Trioxide] results in increased expression of BST2 mRNA (PMID 15894607)
- 17-(dimethylaminoethylamino)-17-demethoxygeldanamycin promotes the reaction [Arsenic Trioxide results in increased phosphorylation of BUB1B protein] (PMID 19371599)
- [Arsenic Trioxide co-treated with Paclitaxel] promotes the reaction [BUB1B protein binds to CDC20 protein] (PMID 19781537)
- [Arsenic Trioxide co-treated with Paclitaxel] results in increased expression of BUB1B protein modified form (PMID 19781537)
- KNK 437 promotes the reaction [Arsenic Trioxide results in increased phosphorylation of BUB1B protein] (PMID 19371599)
- Arsenic Trioxide inhibits the reaction [4-aminophenylarsenoxide binds to CA3 protein] (PMID 26598702)
- Arsenic Trioxide promotes the reaction [Silybin results in decreased expression of CA9 mRNA] (PMID 21969006)
- CAB39L protein alternative form inhibits the reaction [Arsenic Trioxide results in decreased expression of CCNB1 protein] (PMID 29059232)
- CAB39L protein alternative form inhibits the reaction [Arsenic Trioxide results in decreased expression of CCND1 protein] (PMID 29059232)
- CAB39L protein alternative form inhibits the reaction [Arsenic Trioxide results in decreased expression of CTNNB1 mRNA] (PMID 29059232)
- CAB39L protein alternative form inhibits the reaction [Arsenic Trioxide results in decreased expression of CTNNB1 protein] (PMID 29059232)
- CAB39L protein alternative form inhibits the reaction [Arsenic Trioxide results in decreased expression of MYC protein] (PMID 29059232)
- CAB39L protein alternative form results in decreased susceptibility to Arsenic Trioxide (PMID 29059232)
- Arsenic Trioxide inhibits the reaction [4-aminophenylarsenoxide binds to CALB2 protein] (PMID 26598702)
- Resveratrol inhibits the reaction [Arsenic Trioxide results in increased expression of CALR protein] (PMID 25107562)
- Resveratrol inhibits the reaction [Arsenic Trioxide results in increased expression of CANX protein] (PMID 25107562)
- fexofenadine inhibits the reaction [Arsenic Trioxide results in increased expression of CAPN1 protein] (PMID 40041754)
- tanshinone inhibits the reaction [Arsenic Trioxide results in increased expression of CAPN1 protein] (PMID 40041754)
- CAPNS1 protein results in decreased susceptibility to Arsenic Trioxide (PMID 20707922)
- [sanguinarine co-treated with Arsenic Trioxide] results in increased expression of CARD18 mRNA (PMID 24345465)
- [sanguinarine co-treated with Arsenic Trioxide] results in increased expression of CARD6 mRNA (PMID 24345465)
- [Arsenic Trioxide co-treated with Bortezomib] results in increased expression of CARD9 mRNA (PMID 20471514)
- Arsenic Trioxide inhibits the reaction [4-aminophenylarsenoxide binds to CARS1 protein] (PMID 26598702)
- 3-methyladenine inhibits the reaction [[Arsenic Trioxide co-treated with lipopolysaccharide, Escherichia coli O111 B4] results in increased cleavage of CASP1 protein] (PMID 30237538)
- CA 074 methyl ester inhibits the reaction [[Arsenic Trioxide co-treated with lipopolysaccharide, Escherichia coli O111 B4] results in increased cleavage of CASP1 protein] (PMID 30237538)
- IGF2BP2 protein promotes the reaction [Arsenic Trioxide results in increased expression of CASP1 protein modified form] (PMID 35226250)
- METTL14 protein promotes the reaction [Arsenic Trioxide results in increased expression of CASP1 protein modified form] (PMID 35226250)
- N-(1,2,3,5,6,7-hexahydro-S-indacen-4-ylcarbamoyl)-4-(2-hydroxy-2-propanyl)-2-furansulfonamide inhibits the reaction [[Arsenic Trioxide co-treated with lipopolysaccharide, Escherichia coli O111 B4] results in increased cleavage of CASP1 protein] (PMID 30237538)
- [sanguinarine co-treated with Arsenic Trioxide] results in increased expression of CASP1 mRNA (PMID 24345465)
- Taurine inhibits the reaction [[Arsenic Trioxide co-treated with lipopolysaccharide, Escherichia coli O111 B4] results in increased cleavage of CASP1 protein] (PMID 30237538)
- Acetylcysteine inhibits the reaction [Arsenic Trioxide results in increased activity of CASP10 protein] (PMID 19771260)
- [sanguinarine co-treated with Arsenic Trioxide] results in increased expression of CASP10 mRNA (PMID 24345465)
- Arsenic Trioxide promotes the reaction [tetraarsenic tetrasulfide results in increased cleavage of CASP12 protein] (PMID 26110921)
- Arsenic Trioxide results in increased expression of and results in increased activity of CASP12 protein (PMID 22959511)
- MT2A protein inhibits the reaction [Arsenic Trioxide results in increased expression of CASP12 protein modified form] (PMID 23664956)
- tetraarsenic tetrasulfide promotes the reaction [Arsenic Trioxide results in increased cleavage of CASP12 protein] (PMID 26110921)
- 2-(2-amino-3-methoxyphenyl)-4H-1-benzopyran-4-one promotes the reaction [Arsenic Trioxide results in increased cleavage of CASP3 protein] (PMID 36509116)
- 3,4-dihydro-5-(4-(1-piperidinyl)butoxy)-1(2H)-isoquinolinone inhibits the reaction [[Arsenic Trioxide co-treated with phytosphingosine] results in increased activity of CASP3 protein] (PMID 17237268)
- 3-(4-methylphenylsulfonyl)-2-propenenitrile inhibits the reaction [Arsenic Trioxide results in increased cleavage of CASP3 protein] (PMID 34303041)
- 4-amino-1,8-naphthalimide promotes the reaction [Arsenic Trioxide results in increased expression of CASP3 protein] (PMID 25499136)
- Acetylcysteine inhibits the reaction [Arsenic Trioxide promotes the reaction [Cisplatin results in increased cleavage of CASP3 protein]] (PMID 29944906)
- Acetylcysteine inhibits the reaction [Arsenic Trioxide promotes the reaction [Poly I-C results in increased activity of CASP3 protein]] (PMID 21418039)
- Acetylcysteine inhibits the reaction [Arsenic Trioxide promotes the reaction [Resveratrol results in increased expression of CASP3 protein]] (PMID 26772155)
- Acetylcysteine inhibits the reaction [Arsenic Trioxide results in increased activity of CASP3 protein] (PMID 12168106, 12750841, 12754411)
- Acetylcysteine inhibits the reaction [Arsenic Trioxide results in increased cleavage of CASP3 protein] (PMID 34303041, 36801614)
- Acetylcysteine inhibits the reaction [Arsenic Trioxide results in increased expression of CASP3 protein] (PMID 26772155)
- Acetylcysteine inhibits the reaction [Cisplatin promotes the reaction [Arsenic Trioxide results in increased cleavage of CASP3 protein]] (PMID 29944906)
- Acetylcysteine inhibits the reaction [[monomethylarsonous acid co-treated with dimethylarsinous acid co-treated with Arsenic Trioxide] results in increased cleavage of CASP3 protein] (PMID 29774349)
- Acetylcysteine inhibits the reaction [Poly I-C promotes the reaction [Arsenic Trioxide results in increased activity of CASP3 protein]] (PMID 21418039)
- Acetylcysteine inhibits the reaction [Resveratrol promotes the reaction [Arsenic Trioxide results in increased expression of CASP3 protein]] (PMID 26772155)
- Acetylcysteine inhibits the reaction [[sulforaphane co-treated with Arsenic Trioxide] results in increased cleavage of CASP3 protein] (PMID 22922937)
- Acetylcysteine inhibits the reaction [sulforaphane promotes the reaction [Arsenic Trioxide results in increased cleavage of CASP3 protein]] (PMID 22922937)
- Acetylcysteine inhibits the reaction [[Sulindac co-treated with Arsenic Trioxide] results in increased activity of CASP3 protein] (PMID 18281123)
- Acetylcysteine inhibits the reaction [[Vitamin K 2 co-treated with Arsenic Trioxide] results in increased expression of CASP3] (PMID 24273890)
- Aprepitant promotes the reaction [Arsenic Trioxide results in increased activity of CASP3 protein] (PMID 30145367)
- [Arsenic Trioxide co-treated with apatinib] results in increased cleavage of CASP3 protein (PMID 39223679)
- [Arsenic Trioxide co-treated with benzyloxycarbonylleucyl-leucyl-leucine aldehyde] results in increased cleavage of CASP3 protein (PMID 25449439)
- [Arsenic Trioxide co-treated with BIBR 1532] results in increased activity of CASP3 protein (PMID 23293885)
- [Arsenic Trioxide co-treated with Bortezomib] results in increased activity of CASP3 protein (PMID 20471514)
- [Arsenic Trioxide co-treated with Bortezomib] results in increased cleavage of CASP3 protein (PMID 17495969)
- [Arsenic Trioxide co-treated with Curcumin] results in increased expression of CASP3 protein (PMID 27430728)
- [Arsenic Trioxide co-treated with Doxorubicin co-treated with Magnetite Nanoparticles analog] affects the expression of CASP3 mRNA (PMID 24738333)
- [Arsenic Trioxide co-treated with Doxorubicin co-treated with Magnetite Nanoparticles analog] affects the expression of CASP3 protein (PMID 24738333)
- [Arsenic Trioxide co-treated with epigallocatechin gallate] results in increased activity of CASP3 protein (PMID 20950636)
- [Arsenic Trioxide co-treated with Ethacrynic Acid] results in increased cleavage of CASP3 protein (PMID 23082001)
